# Succinate-semialdehyde dehydrogenase, mitochondrial (gene ALDH5A1, UniProt P51649, HMDBP00249, locus 6p22); also called Aldehyde dehydrogenase family 5 member A1, NAD(+)-dependent succinic semialdehyde dehydrogenase

Organism: Homo sapiens
EC: 1.2.1.24
Location: Mitochondrion
General function: Involved in oxidoreductase activity
Specific function: Catalyzes one step in the degradation of the inhibitory neurotransmitter gamma-aminobutyric acid (GABA).
Domains: Aldedh (PF00171)

## Reactions
reaction R00713 (experimental data)

## Associated metabolites
Succinic acid (PMID 15853764, 17619587, 16942602, 17584458, 16689938, 11752352); Succinic acid semialdehyde; NAD; NADH; Water; Chlormerodrin (PMID 17139284, 17016423, 5692397, 11752352); Hydrogen Ion

## Pathways
2-Hydroxyglutric Aciduria (D And L Form) (SMP00136); 4-aminobutanoate degradation; 4-Hydroxybutyric Aciduria/Succinic Semialdehyde Dehydrogenase Deficiency (SMP00243); Alanine, aspartate and glutamate metabolism (map00250); Butanoate metabolism (map00650); Glutamate Metabolism (SMP00072); Homocarnosinosis (SMP00385); Hyperinsulinism-Hyperammonemia Syndrome (SMP00339); Succinic semialdehyde dehydrogenase deficiency (SMP00567)

## Gene Ontology
Biological process: glutamate metabolic process; protein homotetramerization; post-embryonic development; glucose metabolic process; central nervous system development; neurotransmitter catabolic process; neurotransmitter secretion; glutamine metabolic process; respiratory electron transport chain; glutathione metabolic process; succinate metabolic process; gamma-aminobutyric acid catabolic process; acetate metabolic process; galactosylceramide metabolic process; glucosylceramide metabolic process; glycerophospholipid metabolic process
Cellular component: mitochondrial matrix; mitochondrion
Function: catalytic activity; oxidoreductase activity; oxidoreductase activity, acting on the aldehyde or oxo group of donors; oxidoreductase activity, acting on the aldehyde or oxo group of donors, nad or nadp as acceptor
Molecular function: NAD binding; carboxylic acid binding; protein homodimerization activity; succinate-semialdehyde dehydrogenase (NAD+) activity; succinate-semialdehyde dehydrogenase [NAD(P)+] activity
Process: metabolic process; oxidation reduction

## References
PMID 14574404, PMID 14702039, PMID 15489334, PMID 19608861, PMID 9683595, PMID 7814412, PMID 9059628, PMID 19300440, PMID 11243727, PMID 11901270, PMID 14635103